Hydrocodone
KEGG drug group DG01075

Class
* Neuropsychiatric agent
* DG01564  Opioid receptor agonist
* DG01563  mu-Opioid receptor agonist
* Metabolizing enzyme substrate
* DG02919  CYP2B6 substrate
* DG01639  CYP2C19 substrate
* DG01644  CYP2D6 substrate
* DG01633  CYP3A/CYP3A4 substrate
* DG02913  CYP3A4 substrate

Members
* D08045  Hydrocodone (INN)
* D03725  Hydrocodone bitartrate (USP)  <US>
* D04461  Hydrocodone polistirex (USAN)
* D08046  Hydrocodone hydrochloride

Comment
* ATC code: R05DA03
